A lipid-related gene of Arabidopsis thaliana (LIPID MAPS Proteome Database).

EC Number: 1.1.1.40
Summary: The malic enzyme (EC 1.1.1.40) encoded by AtNADP-ME4 is localized to chloroplasts. The gene is expressed throughout the whole plant and during embryogenesis and germination. A possible involvement in the fatty acid biosynthesis has been proposed.
Biophysicochemical Properties: Kinetic parameters: KM=10.2 uM for NADP (at pH 7.5) {ECO:0000269 PubMed:16113210}; KM=0.23 mM for malate (at pH 7.5) {ECO:0000269 PubMed:16113210}; Note=kcat is 151.3 sec(-1) with NADP as substrate (at pH 7.5).;
Catalytic Activity: Oxaloacetate = pyruvate + CO(2). {ECO:0000269 PubMed:16113210}.
Catalytic Activity: (S)-malate + NADP(+) = pyruvate + CO(2) + NADPH. {ECO:0000269 PubMed:16113210}.
Cofactor: Name=Mg(2+); Xref=ChEBI:CHEBI:18420; Evidence={ECO:0000250}; Name=Mn(2+); Xref=ChEBI:CHEBI:29035; Evidence={ECO:0000250}; Note=Divalent metal cations. Prefers magnesium or manganese. {ECO:0000250};
Function: The chloroplastic ME isoform decarboxylates malate shuttled from neighboring mesophyll cells. The CO(2) released is then refixed by ribulose-bisphosphate carboxylase. This pathway eliminates the photorespiratory loss of CO(2) that occurs in most plants (By similarity). {ECO:0000250}.
Pathway: Photosynthesis; C3 acid pathway.
Similarity: Belongs to the malic enzymes family. {ECO:0000305}.
Subcellular Location: Plastid, chloroplast {ECO:0000269 PubMed:16113210, ECO:0000269 PubMed:21841088}.
Subunit: Homodimer and homotetramer. {ECO:0000269 PubMed:16113210}.
Tissue Specificity: Expressed in leaves, stems, flowers and roots, mainly in vascular system. In roots, present in the stele, including the vascular tissue and the pericycle, mainly at emerging lateral roots and at root tips. {ECO:0000269 PubMed:16113210}.
KEGG pathways: Carbon metabolism; Pyruvate metabolism
GO function: cobalt ion binding (IDA); malate dehydrogenase (decarboxylating) (NAD+) activity (IEA); malate dehydrogenase (decarboxylating) (NADP+) activity (IDA); NAD binding (IEA); oxaloacetate decarboxylase activity (IEA); protein homodimerization activity (IDA); zinc ion binding (IDA)
GO process: fatty acid biosynthetic process (TAS); malate metabolic process (IDA); protein homotetramerization (IDA)
GO component: chloroplast (IDA)
Domains: Malic enzyme, N-terminal domain; Malic enzyme, NAD-binding; Malic enzyme, conserved site; Malic oxidoreductase; NAD(P)-binding domain

This is NADP-ME4, NADP-malic enzyme 4 (Arabidopsis thaliana).